betulinate biosynthesis

Source: MetaCyc pathway diagram

Processes:
1. NADPH + H+ + O2 + lupeol => H2O + betulin + NADP+
2. O2 + H+ + betulin + NADPH => betulinic aldehyde + NADP+ + 2 H2O
3. betulinic aldehyde + O2 + NADPH => NADP+ + H2O + betulinate

Identifier: PWY-7067
